Rpgrip1l (MGI:MGI:1920563)
GO-CAM causal activity model. Organism: Mus musculus.

Annotated activities:
- Rpgrip1l acts causally upstream of or within cilium assembly (occurs in limb) [mutant phenotype: PMID 17553904]
- Rpgrip1l acts causally upstream of or within limb morphogenesis [mutant phenotype: PMID 17558409]
- Rpgrip1l acts causally upstream of or within head development (results in development of trigeminal nerve mandibular division) [mutant phenotype: PMID 17553904]
- Rpgrip1l acts causally upstream of or within corpus callosum development [mutant phenotype: PMID 17558409]
- Rpgrip1l acts causally upstream of or within cochlea development (occurs in auditory hair cell) [mutant phenotype: PMID 22927466]
- Rpgrip1l acts causally upstream of or within telencephalon development [mutant phenotype: PMID 17558409]
- Rpgrip1l acts causally upstream of or within nose development (results in development of nasal cavity) [mutant phenotype: PMID 17553904]
- Rpgrip1l acts causally upstream of or within camera-type eye development (results in development of embryo) [mutant phenotype: PMID 17558409]
- Rpgrip1l acts causally upstream of or within brain development (results in development of brain) [mutant phenotype: PMID 17553904]
- Rpgrip1l acts causally upstream of or within cilium assembly (occurs in neural tube) [mutant phenotype: PMID 17553904]
- Rpgrip1l acts causally upstream of or within camera-type eye development [mutant phenotype: PMID 17553904]
- Rpgrip1l acts causally upstream of or within cerebellum development [mutant phenotype: PMID 17558409]
- Rpgrip1l acts causally upstream of or within kidney development [mutant phenotype: PMID 17558409]
- Rpgrip1l acts causally upstream of or within lateral ventricle development [mutant phenotype: PMID 17558409]
- Rpgrip1l acts causally upstream of or within regulation of smoothened signaling pathway [mutant phenotype: PMID 17553904]
- Rpgrip1l acts causally upstream of or within establishment of planar polarity (occurs in auditory hair cell) [mutant phenotype: PMID 22927466]
- Rpgrip1l acts causally upstream of or within brain development (results in development of embryo) [mutant phenotype: PMID 17558409]
- Rpgrip1l acts causally upstream of or within in utero embryonic development [mutant phenotype: PMID 17553904]
- Rpgrip1l acts causally upstream of or within embryonic hindlimb morphogenesis (results in morphogenesis of hindlimb) [mutant phenotype: PMID 17553904]
- Rpgrip1l acts causally upstream of or within liver development [mutant phenotype: PMID 17558409]
- Rpgrip1l acts causally upstream of or within non-motile cilium assembly (occurs in kidney medulla collecting duct epithelial cell) [mutant phenotype: PMID 22832925]
- Rpgrip1l acts causally upstream of or within neural tube patterning (occurs in neural tube) [mutant phenotype: PMID 17553904]
- Rpgrip1l acts causally upstream of or within brain development [mutant phenotype: PMID 17558409]
- Rpgrip1l acts causally upstream of or within establishment or maintenance of cell polarity (occurs in kidney medulla collecting duct epithelial cell) [mutant phenotype: PMID 22832925]
- Rpgrip1l acts causally upstream of or within pericardium development (results in development of pericardial component) [mutant phenotype: PMID 17553904]
- Rpgrip1l acts causally upstream of or within determination of left/right symmetry [mutant phenotype: PMID 17553904]
- Rpgrip1l acts causally upstream of or within olfactory bulb development [mutant phenotype: PMID 17558409]
- Rpgrip1l acts causally upstream of or within embryonic forelimb morphogenesis (results in morphogenesis of forelimb) [mutant phenotype: PMID 17553904]
Other statements:
- Rpgrip1l (located in axoneme) [sequence orthology: PMID 17558409]
- Rpgrip1l (located in centrosome) [sequence orthology: PMID 17558409]
- Rpgrip1l (located in ciliary basal body (part of fibroblast)) [direct assay: PMID 17553904]
- Rpgrip1l (located in ciliary basal body) [sequence orthology: PMID 17558409]
- Rpgrip1l (located in ciliary transition zone (part of cochlea)) [direct assay: PMID 22927466]
- Rpgrip1l (located in ciliary transition zone) [direct assay: PMID 29487109]
- Rpgrip1l (located in cilium) [sequence orthology: PMID 17558409]
- Rpgrip1l (located in cytoplasm) [sequence orthology: PMID 17558409]